Organism: Schizosaccharomyces pombe (strain 972 / ATCC 24843) (Fission yeast)

Member: Endoplasmic reticulum mannosyl-oligosaccharide 1,2-alpha-mannosidase, gene SPAC2E1P5.01c, UniProt Q9P7C3, EC 3.2.1.113
  N(4)-(alpha-D-Man-(1->2)-alpha-D-Man-(1->2)-alpha-D-Man-(1->3)-[alpha-D-Man-(1->2)-alpha-D-Man-(1->3)-[alpha-D-Man-(1->2)-alpha-D-Man-(1->6)]-alpha-D-Man-(1->6)]-beta-D-Man-(1->4)-beta-D-GlcNAc-(1->4)-beta-D-GlcNAc)-L-asparaginyl-[protein] (N-glucan mannose isomer 9A1,2,3B1,2,3) + 4 H2O = N(4)-(alpha-D-Man-(1->3)-[alpha-D-Man-(1->3)-[alpha-D-Man-(1->6)]-alpha-D-Man-(1->6)]-beta-D-Man-(1->4)-beta-D-GlcNAc-(1->4)-beta-D-GlcNAc)-L-asparaginyl-[protein] (N-glucan mannose isomer 5A1,2) + 4 beta-D-mannose [RHEA:56008] PMID:16079177
  N(4)-(alpha-D-Man-(1->2)-alpha-D-Man-(1->2)-alpha-D-Man-(1->3)-[alpha-D-Man-(1->3)-[alpha-D-Man-(1->2)-alpha-D-Man-(1->6)]-alpha-D-Man-(1->6)]-beta-D-Man-(1->4)-beta-D-GlcNAc-(1->4)-beta-D-GlcNAc)-L-asparaginyl-[protein] (N-glucan mannose isomer 8A1,2,3B1,3) + 3 H2O = N(4)-(alpha-D-Man-(1->3)-[alpha-D-Man-(1->3)-[alpha-D-Man-(1->6)]-alpha-D-Man-(1->6)]-beta-D-Man-(1->4)-beta-D-GlcNAc-(1->4)-beta-D-GlcNAc)-L-asparaginyl-[protein] (N-glucan mannose isomer 5A1,2) + 3 beta-D-mannose [RHEA:56028] PMID:16079177
  Cofactors: Ca(2+)
  Regulation: Inhibited by kifunensine.
  Location: Membrane; Single-pass type II membrane protein
  Function: Involved in glycoprotein quality control as it is important for the targeting of misfolded glycoproteins for degradation. It trims a single alpha-1,2-linked mannose residue from Man(9)GlcNAc(2) to produce Man(8)GlcNAc(2) with low efficiency.
  Evidence for the pathway: by similarity
Member: Dehydrodolichyl diphosphate synthase complex subunit SPAC4D7.04c, gene SPAC4D7.04c, UniProt O14171, EC 2.5.1.87
  n isopentenyl diphosphate + (2E,6E)-farnesyl diphosphate = a di-trans,poly-cis-polyprenyl diphosphate + n diphosphate [RHEA:53008] PMID:25066056
  Cofactors: Mg(2+)
  Location: Endoplasmic reticulum membrane; Peripheral membrane protein
  Evidence for the pathway: curator inference
Member: Chitobiosyldiphosphodolichol beta-mannosyltransferase, gene alg1, UniProt O13933, EC 2.4.1.142
  an N,N'-diacetylchitobiosyl-diphospho-di-trans,poly-cis-dolichol + GDP-alpha-D-mannose => a beta-D-Man-(1->4)-beta-D-GlcNAc-(1->4)-alpha-D-GlcNAc-diphospho-di-trans,poly-cis-dolichol + GDP + H(+) [RHEA:13865]
  Location: Endoplasmic reticulum membrane; Single-pass membrane protein
  Evidence for the pathway: by similarity
Member: Dol-P-Glc:Glc(2)Man(9)GlcNAc(2)-PP-Dol alpha-1,2-glucosyltransferase, gene alg10, UniProt Q10254, EC 2.4.1.256
  an alpha-D-Glc-(1->3)-alpha-D-Glc-(1->3)-alpha-D-Man-(1->2)-alpha-D-Man-(1->2)-alpha-D-Man-(1->3)-[alpha-D-Man-(1->2)-alpha-D-Man-(1->3)-[alpha-D-Man-(1->2)-alpha-D-Man-(1->6)]-alpha-D-Man-(1->6)]-beta-D-Man-(1->4)-beta-D-GlcNAc-(1->4)-alpha-D-GlcNAc-diphospho-di-trans,poly-cis-dolichol + a di-trans,poly-cis-dolichyl beta-D-glucosyl phosphate => a alpha-D-Glc-(1->2)-alpha-D-Glc-(1->3)-alpha-D-Glc-(1->3)-alpha-D-Man-(1->2)-alpha-D-Man-(1->2)-alpha-D-Man-(1->3)-[alpha-D-Man-(1->2)-alpha-D-Man-(1->3)-[alpha-D-Man-(1->2)-alpha-D-Man-(1->6)]-alpha-D-Man-(1->6)]-beta-D-Man-(1->4)-beta-D-GlcNAc-(1->4)-alpha-D-GlcNAc-diphospho-di-trans,poly-cis-dolichol + a di-trans,poly-cis-dolichyl phosphate + H(+) [RHEA:29543]
  Location: Endoplasmic reticulum membrane; Multi-pass membrane protein
  Evidence for the pathway: by similarity
Member: GDP-Man:Man(3)GlcNAc(2)-PP-Dol alpha-1,2-mannosyltransferase, gene alg11, UniProt O74878, EC 2.4.1.131
  an alpha-D-Man-(1->3)-[alpha-D-Man-(1->6)]-beta-D-Man-(1->4)-beta-D-GlcNAc-(1->4)-alpha-D-GlcNAc-diphospho-di-trans,poly-cis-dolichol + 2 GDP-alpha-D-mannose => an alpha-D-Man-(1->2)-alpha-D-Man-(1->2)-alpha-D-Man-(1->3)-[alpha-D-Man-(1->6)]-beta-D-Man-(1->4)-beta-D-GlcNAc-(1->4)-alpha-D-GlcNAc-diphospho-di-trans,poly-cis-dolichol + 2 GDP + 2 H(+) [RHEA:29523] PMID:11015724
  Location: Endoplasmic reticulum membrane; Single-pass membrane protein
  Function: GDP-Man:Man(3)GlcNAc(2)-PP-Dol alpha-1,2-mannosyltransferase that operates in the biosynthetic pathway of dolichol-linked oligosaccharides, the glycan precursors employed in protein asparagine (N)-glycosylation. The assembly of dolichol-linked oligosaccharides begins on the cytosolic side of the endoplasmic reticulum membrane and finishes in its lumen. The sequential addition of sugars to dolichol pyrophosphate produces dolichol-linked oligosaccharides containing fourteen sugars, including two GlcNAcs, nine mannoses and three glucoses. Once assembled, the oligosaccharide is transferred from the lipid to nascent proteins by oligosaccharyltransferases. Catalyzes, on the cytoplasmic face of the endoplasmic reticulum, the addition of the fourth and fifth mannose residues to the dolichol-linked oligosaccharide chain, to produce Man(5)GlcNAc(2)-PP-dolichol core oligosaccharide.
  Evidence for the pathway: experimental (PMID:11015724)
Member: Probable Dol-P-Man:Man(7)GlcNAc(2)-PP-Dol alpha-1,6-mannosyltransferase, gene alg12, UniProt Q9USD4, EC 2.4.1.260
  an alpha-D-Man-(1->2)-alpha-D-Man-(1->2)-alpha-D-Man-(1->3)-[alpha-D-Man-(1->2)-alpha-D-Man-(1->3)-alpha-D-Man-(1->6)]-beta-D-Man-(1->4)-beta-D-GlcNAc-(1->4)-alpha-D-GlcNAc-diphospho-di-trans,poly-cis-dolichol + a di-trans,poly-cis-dolichyl beta-D-mannosyl phosphate => an alpha-D-Man-(1->2)-alpha-D-Man-(1->2)-alpha-D-Man-(1->3)-[alpha-D-Man-(1->2)-alpha-D-Man-(1->3)-[alpha-D-Man-(1->6)]-alpha-D-Man-(1->6)]-beta-D-Man-(1->4)-beta-D-GlcNAc-(1->4)-alpha-D-GlcNAc-diphospho-di-trans,poly-cis-dolichol + a di-trans,poly-cis-dolichyl phosphate + H(+) [RHEA:29535]
  Location: Endoplasmic reticulum membrane; Multi-pass membrane protein
  Function: Mannosyltransferase that operates in the biosynthetic pathway of dolichol-linked oligosaccharides, the glycan precursors employed in protein asparagine (N)-glycosylation. The assembly of dolichol-linked oligosaccharides begins on the cytosolic side of the endoplasmic reticulum membrane and finishes in its lumen. The sequential addition of sugars to dolichol pyrophosphate produces dolichol-linked oligosaccharides containing fourteen sugars, including two GlcNAcs, nine mannoses and three glucoses. Once assembled, the oligosaccharide is transferred from the lipid to nascent proteins by oligosaccharyltransferases. In the lumen of the endoplasmic reticulum, adds the eighth mannose residue in an alpha-1,6 linkage onto Man(7)GlcNAc(2)-PP-dolichol to produce Man(8)GlcNAc(2)-PP-dolichol.
  Evidence for the pathway: by similarity
Member: Alpha-1,3/1,6-mannosyltransferase alg2, gene alg2, UniProt Q96WW6, EC 2.4.1.132, 2.4.1.257
  a beta-D-Man-(1->4)-beta-D-GlcNAc-(1->4)-alpha-D-GlcNAc-diphospho-di-trans,poly-cis-dolichol + GDP-alpha-D-mannose => an alpha-D-Man-(1->3)-beta-D-Man-(1->4)-beta-D-GlcNAc-(1->4)-alpha-D-GlcNAc-diphospho-di-trans,poly-cis-dolichol + GDP + H(+) [RHEA:29515]
  an alpha-D-Man-(1->3)-beta-D-Man-(1->4)-beta-D-GlcNAc-(1->4)-alpha-D-GlcNAc-diphospho-di-trans,poly-cis-dolichol + GDP-alpha-D-mannose => an alpha-D-Man-(1->3)-[alpha-D-Man-(1->6)]-beta-D-Man-(1->4)-beta-D-GlcNAc-(1->4)-alpha-D-GlcNAc-diphospho-di-trans,poly-cis-dolichol + GDP + H(+) [RHEA:29519]
  Location: Endoplasmic reticulum membrane; Multi-pass membrane protein
  Evidence for the pathway: by similarity
Member: Dol-P-Man:Man(5)GlcNAc(2)-PP-Dol alpha-1,3-mannosyltransferase, gene alg3, UniProt Q9Y7I4, EC 2.4.1.258
  an alpha-D-Man-(1->2)-alpha-D-Man-(1->2)-alpha-D-Man-(1->3)-[alpha-D-Man-(1->6)]-beta-D-Man-(1->4)-beta-D-GlcNAc-(1->4)-alpha-D-GlcNAc-diphospho-di-trans,poly-cis-dolichol + a di-trans,poly-cis-dolichyl beta-D-mannosyl phosphate => an alpha-D-Man-(1->2)-alpha-D-Man-(1->2)-alpha-D-Man-(1->3)-[alpha-D-Man-(1->3)-alpha-D-Man-(1->6)]-beta-D-Man-(1->4)-beta-D-GlcNAc-(1->4)-alpha-D-GlcNAc-diphospho-di-trans,poly-cis-dolichol + a di-trans,poly-cis-dolichyl phosphate + H(+) [RHEA:29527]
  Location: Endoplasmic reticulum membrane; Multi-pass membrane protein
  Evidence for the pathway: by similarity
Member: Dolichyl-phosphate beta-glucosyltransferase, gene alg5, UniProt O60061, EC 2.4.1.117
  a di-trans,poly-cis-dolichyl phosphate + UDP-alpha-D-glucose => a di-trans,poly-cis-dolichyl beta-D-glucosyl phosphate + UDP [RHEA:15401]
  Location: Endoplasmic reticulum membrane; Single-pass membrane protein
  Evidence for the pathway: by similarity
Member: Probable dolichyl pyrophosphate Man9GlcNAc2 alpha-1,3-glucosyltransferase, gene alg6, UniProt O43053, EC 2.4.1.267
  an alpha-D-Man-(1->2)-alpha-D-Man-(1->2)-alpha-D-Man-(1->3)-[alpha-D-Man-(1->2)-alpha-D-Man-(1->3)-[alpha-D-Man-(1->2)-alpha-D-Man-(1->6)]-alpha-D-Man-(1->6)]-beta-D-Man-(1->4)-beta-D-GlcNAc-(1->4)-alpha-D-GlcNAc-diphospho-di-trans,poly-cis-dolichol + a di-trans,poly-cis-dolichyl beta-D-glucosyl phosphate => an alpha-D-Glc-(1->3)-alpha-D-Man-(1->2)-alpha-D-Man-(1->2)-alpha-D-Man-(1->3)-[alpha-D-Man-(1->2)-alpha-D-Man-(1->3)-[alpha-D-Man-(1->2)-alpha-D-Man-(1->6)]-alpha-D-Man-(1->6)]-beta-D-Man-(1->4)-beta-D-GlcNAc-(1->4)-alpha-D-GlcNAc-diphospho-di-trans,poly-cis-dolichol + a di-trans,poly-cis-dolichyl phosphate + H(+) [RHEA:30635]
  Location: Endoplasmic reticulum membrane; Multi-pass membrane protein
  Function: Probable dolichyl pyrophosphate Man9GlcNAc2 alpha-1,3-glucosyltransferase that operates in the biosynthetic pathway of dolichol-linked oligosaccharides, the glycan precursors employed in protein asparagine (N)-glycosylation. The assembly of dolichol-linked oligosaccharides begins on the cytosolic side of the endoplasmic reticulum membrane and finishes in its lumen. The sequential addition of sugars to dolichol pyrophosphate produces dolichol-linked oligosaccharides containing fourteen sugars, including two GlcNAcs, nine mannoses and three glucoses. Once assembled, the oligosaccharide is transferred from the lipid to nascent proteins by oligosaccharyltransferases. In the lumen of the endoplasmic reticulum, adds the first glucose residue from dolichyl phosphate glucose (Dol-P-Glc) onto the lipid-linked oligosaccharide intermediate Man(9)GlcNAc(2)-PP-Dol to produce Glc(1)Man(9)GlcNAc(2)-PP-Dol.
  Evidence for the pathway: by similarity
Member: Dolichyl pyrophosphate Glc1Man9GlcNAc2 alpha-1,3-glucosyltransferase, gene alg8, UniProt Q10479, EC 2.4.1.265
  an alpha-D-Glc-(1->3)-alpha-D-Man-(1->2)-alpha-D-Man-(1->2)-alpha-D-Man-(1->3)-[alpha-D-Man-(1->2)-alpha-D-Man-(1->3)-[alpha-D-Man-(1->2)-alpha-D-Man-(1->6)]-alpha-D-Man-(1->6)]-beta-D-Man-(1->4)-beta-D-GlcNAc-(1->4)-alpha-D-GlcNAc-diphospho-di-trans,poly-cis-dolichol + a di-trans,poly-cis-dolichyl beta-D-glucosyl phosphate => an alpha-D-Glc-(1->3)-alpha-D-Glc-(1->3)-alpha-D-Man-(1->2)-alpha-D-Man-(1->2)-alpha-D-Man-(1->3)-[alpha-D-Man-(1->2)-alpha-D-Man-(1->3)-[alpha-D-Man-(1->2)-alpha-D-Man-(1->6)]-alpha-D-Man-(1->6)]-beta-D-Man-(1->4)-beta-D-GlcNAc-(1->4)-alpha-D-GlcNAc-diphospho-di-trans,poly-cis-dolichol + a di-trans,poly-cis-dolichyl phosphate + H(+) [RHEA:31307]
  Location: Endoplasmic reticulum membrane; Multi-pass membrane protein
  Function: Dolichyl pyrophosphate Glc1Man9GlcNAc2 alpha-1,3-glucosyltransferase that operates in the biosynthetic pathway of dolichol-linked oligosaccharides, the glycan precursors employed in protein asparagine (N)-glycosylation. The assembly of dolichol-linked oligosaccharides begins on the cytosolic side of the endoplasmic reticulum membrane and finishes in its lumen. The sequential addition of sugars to dolichol pyrophosphate produces dolichol-linked oligosaccharides containing fourteen sugars, including two GlcNAcs, nine mannoses and three glucoses. Once assembled, the oligosaccharide is transferred from the lipid to nascent proteins by oligosaccharyltransferases. In the lumen of the endoplasmic reticulum, adds the second glucose residue from dolichyl phosphate glucose (Dol-P-Glc) onto the lipid-linked oligosaccharide intermediate Glc(1)Man(9)GlcNAc(2)-PP-Dol to produce Glc(2)Man(9)GlcNAc(2)-PP-Dol.
  Evidence for the pathway: by similarity
Member: Alpha-1,2-mannosyltransferase alg9, gene alg9, UniProt Q9P7Q9, EC 2.4.1.259, 2.4.1.261
  an alpha-D-Man-(1->2)-alpha-D-Man-(1->2)-alpha-D-Man-(1->3)-[alpha-D-Man-(1->3)-alpha-D-Man-(1->6)]-beta-D-Man-(1->4)-beta-D-GlcNAc-(1->4)-alpha-D-GlcNAc-diphospho-di-trans,poly-cis-dolichol + a di-trans,poly-cis-dolichyl beta-D-mannosyl phosphate = an alpha-D-Man-(1->2)-alpha-D-Man-(1->2)-alpha-D-Man-(1->3)-[alpha-D-Man-(1->2)-alpha-D-Man-(1->3)-alpha-D-Man-(1->6)]-beta-D-Man-(1->4)-beta-D-GlcNAc-(1->4)-alpha-D-GlcNAc-diphospho-di-trans,poly-cis-dolichol + a di-trans,poly-cis-dolichyl phosphate + H(+) [RHEA:29531]
  an alpha-D-Man-(1->2)-alpha-D-Man-(1->2)-alpha-D-Man-(1->3)-[alpha-D-Man-(1->2)-alpha-D-Man-(1->3)-[alpha-D-Man-(1->6)]-alpha-D-Man-(1->6)]-beta-D-Man-(1->4)-beta-D-GlcNAc-(1->4)-alpha-D-GlcNAc-diphospho-di-trans,poly-cis-dolichol + a di-trans,poly-cis-dolichyl beta-D-mannosyl phosphate = an alpha-D-Man-(1->2)-alpha-D-Man-(1->2)-alpha-D-Man-(1->3)-[alpha-D-Man-(1->2)-alpha-D-Man-(1->3)-[alpha-D-Man-(1->2)-alpha-D-Man-(1->6)]-alpha-D-Man-(1->6)]-beta-D-Man-(1->4)-beta-D-GlcNAc-(1->4)-alpha-D-GlcNAc-diphospho-di-trans,poly-cis-dolichol + a di-trans,poly-cis-dolichyl phosphate + H(+) [RHEA:29539]
  Location: Endoplasmic reticulum membrane; Multi-pass membrane protein
  Function: Catalyzes the transfer of mannose from Dol-P-Man to lipid-linked oligosaccharides.
Member: Dolichol-phosphate mannosyltransferase, gene dpm1, UniProt O14466, EC 2.4.1.83
  a di-trans,poly-cis-dolichyl phosphate + GDP-alpha-D-mannose = a di-trans,poly-cis-dolichyl beta-D-mannosyl phosphate + GDP [RHEA:21184]
  Cofactors: Mg(2+), Mn(2+), Ca(2+)
  Location: Endoplasmic reticulum
  Function: Transfers mannose from GDP-mannose to dolichol monophosphate to form dolichol phosphate mannose (Dol-P-Man) which is the mannosyl donor in pathways leading to N-glycosylation, glycosyl phosphatidylinositol membrane anchoring, and O-mannosylation of proteins.
  Evidence for the pathway: by similarity
Member: Guanosine-diphosphatase, gene gdp1, UniProt Q9UT35, EC 3.6.1.42
  GDP + H2O => GMP + phosphate + H(+) [RHEA:22156] PMID:14612233
  Cofactors: Ca(2+), Mn(2+)
  Location: Golgi apparatus membrane; Single-pass type II membrane protein
  Function: After transfer of sugars to endogenous macromolecular acceptors, the enzyme converts nucleoside diphosphates to nucleoside monophosphates which in turn exit the Golgi lumen in a coupled antiporter reaction, allowing entry of additional nucleotide sugar from the cytosol.
  Evidence for the pathway: experimental (PMID:14612233)
Member: UDP-glucose:glycoprotein glucosyltransferase, gene gpt1, UniProt Q09140, EC 2.4.1.-
  Cofactors: Ca(2+), Mn(2+)
  Location: Endoplasmic reticulum lumen
  Function: Selectively reglucosylates unfolded glycoproteins, thus providing quality control for protein transport out of the ER. Unfolded, denatured glycoproteins are substantially better substrates for glucosylation by this enzyme than are the corresponding native proteins. This protein and transient glucosylation may be involved in monitoring and/or assisting the folding and assembly of newly made glycoproteins, in order to identify glycoproteins that need assistance in folding from chaperones.
Member: UDP-N-acetylglucosamine--dolichyl-phosphate N-acetylglucosaminephosphotransferase, gene gpt2, UniProt P42881, EC 2.7.8.15
  a di-trans,poly-cis-dolichyl phosphate + UDP-N-acetyl-alpha-D-glucosamine => an N-acetyl-alpha-D-glucosaminyl-diphospho-di-trans,poly-cis-dolichol + UMP [RHEA:13289] PMID:7893167
  Cofactors: Mg(2+)
  Regulation: Inhibited by natural nucleoside antibiotic tunicamycin, which acts as a structural analog and competitor of UDP-GlcNAc.
  Location: Endoplasmic reticulum membrane; Multi-pass membrane protein
  Function: UDP-N-acetylglucosamine--dolichyl-phosphate N-acetylglucosaminephosphotransferase that operates in the biosynthetic pathway of dolichol-linked oligosaccharides, the glycan precursors employed in protein asparagine (N)-glycosylation. The assembly of dolichol-linked oligosaccharides begins on the cytosolic side of the endoplasmic reticulum membrane and finishes in its lumen. The sequential addition of sugars to dolichol pyrophosphate produces dolichol-linked oligosaccharides containing fourteen sugars, including two GlcNAcs, nine mannoses and three glucoses. Once assembled, the oligosaccharide is transferred from the lipid to nascent proteins by oligosaccharyltransferases. Catalyzes the initial step of dolichol-linked oligosaccharide biosynthesis, transferring GlcNAc-1-P from cytosolic UDP-GlcNAc onto the carrier lipid dolichyl phosphate (P-dolichol), yielding GlcNAc-P-P-dolichol embedded in the cytoplasmic leaflet of the endoplasmic reticulum membrane.
  Evidence for the pathway: by similarity
Member: Mannan polymerase complex subunit mnn9, gene mnn9, UniProt O36022
  Location: Endoplasmic reticulum membrane; Single-pass type II membrane protein. Golgi apparatus membrane; Single-pass type II membrane protein
  Function: Required for the addition of the long alpha 1,6-mannose backbone of N-linked glycans on cell wall and periplasmic proteins.
  Evidence for the pathway: by similarity
Member: Dehydrodolichyl diphosphate synthase complex subunit nus1, gene nus1, UniProt Q9Y7K8, EC 2.5.1.87
  n isopentenyl diphosphate + (2E,6E)-farnesyl diphosphate = a di-trans,poly-cis-polyprenyl diphosphate + n diphosphate [RHEA:53008] PMID:25066056
  Cofactors: Mg(2+)
  Location: Endoplasmic reticulum membrane; Single-pass membrane protein
  Function: With SPAC4D7.04c, forms the dehydrodolichyl diphosphate synthase (DDS) complex, an essential component of the dolichol monophosphate (Dol-P) biosynthetic machinery. Adds multiple copies of isopentenyl pyrophosphate (IPP) to farnesyl pyrophosphate (FPP) to produce dehydrodolichyl diphosphate (Dedol-PP), a precursor of dolichol which is utilized as a sugar carrier in protein glycosylation in the endoplasmic reticulum (ER).
  Evidence for the pathway: curator inference
Member: Dolichyl-phosphate-mannose--protein mannosyltransferase 1, gene ogm1, UniProt O13898, EC 2.4.1.109
  a di-trans,poly-cis-dolichyl beta-D-mannosyl phosphate + L-seryl-[protein] = 3-O-(alpha-D-mannosyl)-L-seryl-[protein] + a di-trans,poly-cis-dolichyl phosphate + H(+) [RHEA:17377] PMID:15809069, PMID:15948957
  a di-trans,poly-cis-dolichyl beta-D-mannosyl phosphate + L-threonyl-[protein] = 3-O-(alpha-D-mannosyl)-L-threonyl-[protein] + a di-trans,poly-cis-dolichyl phosphate + H(+) [RHEA:53396] PMID:15809069, PMID:15948957
  Location: Endoplasmic reticulum membrane; Multi-pass membrane protein
  Function: Protein O-mannosyltransferase involved in O-glycosylation (PubMed:15809069, PubMed:15948957). Transfers mannose from Dol-P-mannose to Ser or Thr residues on proteins (PubMed:15809069, PubMed:15948957). O-mannosylates wsc1 (PubMed:15948957).
  Evidence for the pathway: experimental (PMID:15809069, PMID:15948957)
Member: Dolichyl-phosphate-mannose--protein mannosyltransferase 2, gene ogm2, UniProt Q9C100, EC 2.4.1.109
  a di-trans,poly-cis-dolichyl beta-D-mannosyl phosphate + L-seryl-[protein] = 3-O-(alpha-D-mannosyl)-L-seryl-[protein] + a di-trans,poly-cis-dolichyl phosphate + H(+) [RHEA:17377] PMID:15948957
  a di-trans,poly-cis-dolichyl beta-D-mannosyl phosphate + L-threonyl-[protein] = 3-O-(alpha-D-mannosyl)-L-threonyl-[protein] + a di-trans,poly-cis-dolichyl phosphate + H(+) [RHEA:53396] PMID:15948957
  Location: Endoplasmic reticulum membrane; Multi-pass membrane protein
  Evidence for the pathway: curator inference (PMID:15948957)
Member: Dolichyl-phosphate-mannose--protein mannosyltransferase 4, gene ogm4, UniProt O42933, EC 2.4.1.109
  a di-trans,poly-cis-dolichyl beta-D-mannosyl phosphate + L-seryl-[protein] = 3-O-(alpha-D-mannosyl)-L-seryl-[protein] + a di-trans,poly-cis-dolichyl phosphate + H(+) [RHEA:17377] PMID:15809069, PMID:15948957
  a di-trans,poly-cis-dolichyl beta-D-mannosyl phosphate + L-threonyl-[protein] = 3-O-(alpha-D-mannosyl)-L-threonyl-[protein] + a di-trans,poly-cis-dolichyl phosphate + H(+) [RHEA:53396] PMID:15809069, PMID:15948957
  Location: Endoplasmic reticulum membrane; Multi-pass membrane protein
  Evidence for the pathway: experimental (PMID:15809069, PMID:15948957)
Member: Dolichyl-diphosphooligosaccharide--protein glycosyltransferase subunit 1, gene ost1, UniProt Q10176
  Location: Endoplasmic reticulum membrane; Single-pass type I membrane protein
  Function: Subunit of the oligosaccharyl transferase (OST) complex that catalyzes the initial transfer of a defined glycan (Glc(3)Man(9)GlcNAc(2) in eukaryotes) from the lipid carrier dolichol-pyrophosphate to an asparagine residue within an Asn-Xaa-Ser/Thr consensus motif in nascent polypeptide chains, the first step in protein N-glycosylation. N-glycosylation occurs cotranslationally and the complex associates with the Sec61 complex at the channel-forming translocon complex that mediates protein translocation across the endoplasmic reticulum (ER). All subunits are required for a maximal enzyme activity.
Member: Probable dolichyl-diphosphooligosaccharide--protein glycosyltransferase subunit ost2, gene ost2, UniProt O14238
  Location: Endoplasmic reticulum membrane; Multi-pass membrane protein
  Function: Subunit of the oligosaccharyl transferase (OST) complex that catalyzes the initial transfer of a defined glycan (Glc(3)Man(9)GlcNAc(2) in eukaryotes) from the lipid carrier dolichol-pyrophosphate to an asparagine residue within an Asn-Xaa-Ser/Thr consensus motif in nascent polypeptide chains, the first step in protein N-glycosylation. N-glycosylation occurs cotranslationally and the complex associates with the Sec61 complex at the channel-forming translocon complex that mediates protein translocation across the endoplasmic reticulum (ER). All subunits are required for a maximal enzyme activity.
Member: Dolichyl-diphosphooligosaccharide--protein glycosyltransferase subunit 3, gene ost3, UniProt Q8TFH3
  Location: Endoplasmic reticulum membrane; Multi-pass membrane protein
  Function: Subunit of the oligosaccharyl transferase (OST) complex that catalyzes the initial transfer of a defined glycan (Glc(3)Man(9)GlcNAc(2) in eukaryotes) from the lipid carrier dolichol-pyrophosphate to an asparagine residue within an Asn-Xaa-Ser/Thr consensus motif in nascent polypeptide chains, the first step in protein N-glycosylation. N-glycosylation occurs cotranslationally and the complex associates with the Sec61 complex at the channel-forming translocon complex that mediates protein translocation across the endoplasmic reticulum (ER). All subunits are required for a maximal enzyme activity.
Member: Probable dolichyl-diphosphooligosaccharide--protein glycosyltransferase 4 kDa subunit, gene ost4, UniProt Q96VG2
  Location: Endoplasmic reticulum membrane; Single-pass type III membrane protein
  Function: Subunit of the oligosaccharyl transferase (OST) complex that catalyzes the initial transfer of a defined glycan (Glc(3)Man(9)GlcNAc(2) in eukaryotes) from the lipid carrier dolichol-pyrophosphate to an asparagine residue within an Asn-Xaa-Ser/Thr consensus motif in nascent polypeptide chains, the first step in protein N-glycosylation. N-glycosylation occurs cotranslationally and the complex associates with the Sec61 complex at the channel-forming translocon complex that mediates protein translocation across the endoplasmic reticulum (ER). All subunits are required for a maximal enzyme activity.
Member: Dolichyl-diphosphooligosaccharide--protein glycosyltransferase subunit ost5, gene ost5, UniProt G2TRU0
  Location: Endoplasmic reticulum membrane; Multi-pass membrane protein
  Function: Subunit of the oligosaccharyl transferase (OST) complex that catalyzes the initial transfer of a defined glycan (Glc(3)Man(9)GlcNAc(2) in eukaryotes) from the lipid carrier dolichol-pyrophosphate to an asparagine residue within an Asn-Xaa-Ser/Thr consensus motif in nascent polypeptide chains, the first step in protein N-glycosylation. N-glycosylation occurs cotranslationally and the complex associates with the Sec61 complex at the channel-forming translocon complex that mediates protein translocation across the endoplasmic reticulum (ER). All subunits are required for a maximal enzyme activity.
Member: Man(5)GlcNAc(2)-PP-dolichol translocation protein RFT1, gene rft1, UniProt O94302
  Location: Endoplasmic reticulum membrane; Multi-pass membrane protein
  Function: Intramembrane glycolipid transporter that operates in the biosynthetic pathway of dolichol-linked oligosaccharides, the glycan precursors employed in protein asparagine (N)-glycosylation. The sequential addition of sugars to dolichol pyrophosphate produces dolichol-linked oligosaccharides containing fourteen sugars, including two GlcNAcs, nine mannoses and three glucoses. Once assembled, the oligosaccharide is transferred from the lipid to nascent proteins by oligosaccharyltransferases. The assembly of dolichol-linked oligosaccharides begins on the cytosolic side of the endoplasmic reticulum membrane and finishes in its lumen. RFT1 could mediate the translocation of the cytosolically oriented intermediate DolPP-GlcNAc2Man5, produced by ALG11, into the ER lumen where dolichol-linked oligosaccharides assembly continues. However, the intramembrane lipid transporter activity could not be confirmed in vitro.
  Evidence for the pathway: by similarity
Member: Dolichol kinase sec59, gene sec59, UniProt Q9Y7T6, EC 2.7.1.108
  a di-trans,poly-cis-dolichol + CTP => a di-trans,poly-cis-dolichyl phosphate + CDP + H(+) [RHEA:13133]
  Location: Endoplasmic reticulum membrane; Multi-pass membrane protein
  Evidence for the pathway: by similarity
Member: Dolichyl-diphosphooligosaccharide--protein glycosyltransferase subunit stt3, gene stt3, UniProt O94335, EC 2.4.99.18
  a di-trans,poly-cis-dolichyl diphosphooligosaccharide + L-asparaginyl-[protein] = N(4)-(oligosaccharide-(1->4)-N-acetyl-beta-D-glucosaminyl-(1->4)-N-acetyl-beta-D-glucosaminyl)-L-asparaginyl-[protein] + a di-trans,poly-cis-dolichyl diphosphate + H(+) [RHEA:22980]
  Cofactors: Mg(2+), Mn(2+)
  Location: Endoplasmic reticulum membrane; Multi-pass membrane protein
  Function: Catalytic subunit of the oligosaccharyl transferase (OST) complex that catalyzes the initial transfer of a defined glycan (Glc(3)Man(9)GlcNAc(2) in eukaryotes) from the lipid carrier dolichol-pyrophosphate to an asparagine residue within an Asn-Xaa-Ser/Thr consensus motif in nascent polypeptide chains, the first step in protein N-glycosylation. N-glycosylation occurs cotranslationally and the complex associates with the Sec61 complex at the channel-forming translocon complex that mediates protein translocation across the endoplasmic reticulum (ER). All subunits are required for a maximal enzyme activity. This subunit contains the active site and the acceptor peptide and donor lipid-linked oligosaccharide (LLO) binding pockets.
  Evidence for the pathway: by similarity
Member: Dolichyl-diphosphooligosaccharide--protein glycosyltransferase subunit wbp1, gene wbp1, UniProt O59866
  Location: Endoplasmic reticulum. Membrane; Single-pass type I membrane protein
  Function: Subunit of the oligosaccharyl transferase (OST) complex that catalyzes the initial transfer of a defined glycan (Glc(3)Man(9)GlcNAc(2) in eukaryotes) from the lipid carrier dolichol-pyrophosphate to an asparagine residue within an Asn-Xaa-Ser/Thr consensus motif in nascent polypeptide chains, the first step in protein N-glycosylation. N-glycosylation occurs cotranslationally and the complex associates with the Sec61 complex at the channel-forming translocon complex that mediates protein translocation across the endoplasmic reticulum (ER). All subunits are required for a maximal enzyme activity.
  Evidence for the pathway: by similarity
Member: Golgi apyrase, gene ynd1, UniProt Q9USP2, EC 3.6.1.5
  a ribonucleoside 5'-triphosphate + 2 H2O = a ribonucleoside 5'-phosphate + 2 phosphate + 2 H(+) [RHEA:36795] PMID:12686557
  Cofactors: Ca(2+), Mg(2+), Mn(2+)
  Location: Golgi apparatus. Membrane; Single-pass membrane protein
  Function: Catalyzes the hydrolysis of phosphoanhydride bonds of nucleoside tri- and di-phosphates. Required for Golgi glycosylation and cell wall integrity. Involved in N-mannosylation of proteins in Golgi.
  Evidence for the pathway: experimental (PMID:12686557)

Pathway: protein glycosylation (protein modification) in Schizosaccharomyces pombe (strain 972 / ATCC 24843) (Fission yeast).
